EC 4.2.3.188: beta-geranylfarnesene synthase (BRENDA)

Protein in Alkalihalobacillus clausii: ABC1218 (Q5WIP9) [Sato 2013]; ABC1218 (Q5WIP9) (trifunctional sesterterpene/triterpene/sesquarterpene synthase) [Ueda 2015]
Natural substrates and products in Alkalihalobacillus clausii: all-trans-geranylfarnesyl diphosphate -> beta-geranylfarnesene + diphosphate [Sato 2013, Ueda 2015]; all-trans-hexaprenyl diphosphate -> beta-hexaprene + diphosphate [Sato 2013, Ueda 2015]; all-trans-heptaprenyl diphosphate -> beta-heptaprene + diphosphate [Ueda 2015]
Cloning in Alkalihalobacillus clausii: expression in Escherichia coli [Sato 2013]
Names used in Alkalihalobacillus clausii: ABC1218 [Sato 2013]

Protein in Alkalihalobacillus clausii KSM-K16: ABC1218 (Q5WIP9) [Sato 2013]; ABC1218 (Q5WIP9) (trifunctional sesterterpene/triterpene/sesquarterpene synthase) [Ueda 2015]
Natural substrates and products in Alkalihalobacillus clausii KSM-K16: all-trans-geranylfarnesyl diphosphate -> beta-geranylfarnesene + diphosphate [Sato 2013, Ueda 2015]; all-trans-hexaprenyl diphosphate -> beta-hexaprene + diphosphate [Sato 2013, Ueda 2015]; all-trans-heptaprenyl diphosphate -> beta-heptaprene + diphosphate [Ueda 2015]

References:
[Sato 2013] Sato, T.; Yamaga, H.; Kashima, S.; Murata, Y.; Shinada, T.; Nakano, C.; Hoshino, T. Identification of novel sesterterpene/triterpene synthase from Bacillus clausii (2013), ChemBioChem, 14, 822-825 .
[Ueda 2015] Ueda, D.; Yamaga, H.; Murakami, M.; Totsuka, Y.; Shinada, T.; Sato, T. Biosynthesis of sesterterpenes, head-to-tail triterpenes, and sesquarterpenes in Bacillus clausii Identification of multifunctional enzymes and analysis of isoprenoid metabolites (2015), ChemBioChem, 16, 1371-1377 .